Compound: 6-Mercaptopurine ribonucleoside 5'-diphosphate
KEGG compound C16616
Also called: 6-Thioinosine-5'-diphosphate

Properties
Formula: C10H14N4O10P2S
Exact mass: 443.9906
Mol weight: 444.25

Reactions
6-Thioinosine-5'-monophosphate + ATP <=> 6-Mercaptopurine ribonucleoside 5'-diphosphate + ADP (R08241, EC 2.7.4.-)
6-Mercaptopurine ribonucleoside 5'-diphosphate + ATP <=> 6-Mercaptopurine ribonucleoside triphosphate + ADP (R08242, EC 2.7.4.-)

Pathways
Drug metabolism - other enzymes (map00983)

Classification
Glycosides > N-glycosides

Cross-references
CAS: 805-63-0
PubChem: 51090942
ChEBI: 80610
J-GLOBAL: J2.804.087C
